SP7 (Homo sapiens): relations recorded in Comparative Toxicogenomics Database
Pathway Commons computed the links between genes from records about chemicals. Many just mean that two genes share a chemical or a treatment in the cited papers.

SP7 has its expression controlled by BMP2; BMP4 [PMID 36453845]; EPO [PMID 30894315]; INS [PMID 25932594, 32473317].
SP7 is affected by 17beta-estradiol [PMID 17689939, 32622090]; 2,3,7,8-tetrachlorodibenzodioxine [PMID 30203000, 31887333]; 2,4-di-tert-butylphenol [PMID 36682590]; 2-(2-amino-3-methoxyphenyl)chromen-4-one [PMID 17689939]; 2-Hydroxy-6-(8,11,14-pentadecatrienyl)benzoic acid [PMID 24819975]; 4,4'-sulfonyldiphenol [PMID 36565802]; Ginkgoic acid [PMID 24819975]; Glucose [PMID 30894315]; L-ascorbic acid [PMID 25932594, 32473317, 36682590]; L-ascorbic acid 2-phosphate [PMID 22940495, 34575692]; Resveratrol [PMID 17689939, 19665018, 21745208]; Rosiglitazone [PMID 25932594, 32473317]; all-trans-retinoic acid [PMID 24819975]; aluminium oxide [PMID 19464052]; aucubin [PMID 29408431]; benzo[a]pyrene [PMID 27901495]; berberine [PMID 26478571]; bexarotene [PMID 25932594]; bisphenol A [PMID 23900028, 25181051, 34097993, 35628159, 36126548]; cadmium atom [PMID 20570719, 36453845]; calciol [PMID 22940495]; cannabidiol [PMID 32656944]; cordycepin [PMID 34575692]; dexamethasone [PMID 22940495, 25932594, 32473317, 34575692, 36682590]; fulvestrant [PMID 17689939, 26362186].
SP7 is affected by glycerol 1-phosphate [PMID 36682590]; glycerol 2-phosphate [PMID 22940495, 25932594, 32473317, 34575692]; hydrogen chloride [PMID 17183249]; hydrogen peroxide [PMID 26482937]; isonicotinamide [PMID 21745208]; metformin [PMID 37409753]; naringin [PMID 26482937]; notoginsenoside R1 [PMID 26362186]; pyrrolidine dithiocarbamate [PMID 34575692]; titanium dioxide [PMID 19464052]; tributylstannane [PMID 25932594]; valproic acid [PMID 29154799].